Organism: Arabidopsis thaliana
Source: PlantGSEA

Genes (16):
- AT1G21140 (Vacuolar iron transporter (VIT) family protein)
- AT1G50060 (CAP (Cysteine-rich secretory proteins, Antigen 5, and Pathogenesis-related 1 protein) superfamily protein)
- AT1G68650 (Uncharacterized protein family (UPF0016))
- AT2G36885 (translation initiation factor)
- AT3G25190 (Vacuolar iron transporter (VIT) family protein)
- AT3G59930 (defensin-like protein)
- AT5G22270 (uncharacterized protein)
- FER1 (ferretin 1)
- FER3 (ferritin 3)
- FER4 (ferritin 4)
- GAPA (glyceraldehyde 3-phosphate dehydrogenase A subunit)
- GLB3 (hemoglobin 3)
- LHCB2.2 (photosystem II light harvesting complex protein 2.2)
- MEE3 (Homeodomain-like superfamily protein)
- PSBW (photosystem II reaction center W)
- ZIP3 (zinc transporter 3 precursor)

Gene set: BUCKHOUT_FE-DEFICIENCY_DN
Down-regulated by Fe deficiency (Table 2 PubmedID:19348669)
Collection: Literature
